Organisms with evidence: Archaeoglobus fulgidus, Arabidopsis thaliana, Escherichia coli str. K-12 substr. MG1655, Homo sapiens, Saccharomyces cerevisiae, endosymbiont of Riftia pachyptila, Ensifer meliloti, Allochromatium vinosum, Allochromatium vinosum DSM 180, Lemna minor, Wolinella succinogenes DSM 1740, Shewanella oneidensis MR-1
Source: MetaCyc

Reaction steps:
1. H+ + sulfate + ATP <=> adenosine 5'-phosphosulfate + diphosphate (EC 2.7.7.4)
   enzyme: sulfate adenylyltransferase [Archaeoglobus fulgidus], encoded by sat (AF_1667); cofactors: Zn2+
   enzyme: sulfate adenylyltransferase [Arabidopsis thaliana], encoded by APS2 (At1g19920), APS1 (At3g22890); located in chloroplast
   enzyme: sulfate adenylyltransferase [Escherichia coli], encoded by cysD (b2752) + cysN (b2751); located in cytosol
   enzyme: sulfate adenylyltransferase [Homo sapiens], encoded by PAPSS1 (O43252), PAPSS2 (O95340)
   enzyme: sulfate adenylyltransferase [Saccharomyces cerevisiae], encoded by met3 (YJR010W); cofactors: Mg2+; inhibited by AMP (competitive), adenosine 5'-phosphosulfate (allosteric), hydrogen sulfide
   enzyme: sulfate adenylyltransferase, gene not recorded; cofactors: Zn2+, Co2+
   enzyme: sulfate adenylyltransferase [Arabidopsis thaliana], encoded by APS3 (At4g14680)
   enzyme: sulfate adenylyltransferase [endosymbiont of Riftia pachyptila], encoded by sat (Q54506)
   enzyme: ATP sulfurylase [Arabidopsis thaliana], encoded by APS4 (At5g43780)
   enzyme: sulfate adenylyltransferase, gene not recorded (protein sulfate adenylyltransferase large subunit + sulfate adenylyltransferase small subunit)
   enzyme: sulfate adenylyltransferase [Sinorhizobium meliloti], encoded by cysD (R00943) + cysN (R01111)
   enzyme: sulfate adenylyltransferase [Allochromatium vinosum], encoded by sat (Alvin_1118), cysD (D3RNJ5), cysN (D3RNJ6)
2. adenosine 5'-phosphosulfate + 2 glutathione => 2 H+ + sulfite + AMP + glutathione disulfide (EC 1.8.4.9)
   enzyme: APS reductase [Arabidopsis thaliana], encoded by APR2 (At1g62180), APR1 (At4g04610), APR3 (At4g21990); inhibited by AMP
   enzyme: adenylyl-sulfate reductase (glutathione) [Allochromatium vinosum DSM 180], encoded by cysH (Alvin_2447)
   enzyme: APS reductase [Lemna minor], encoded by lapr (Q9SCA0)
   enzyme: APS reductase [Allochromatium vinosum], encoded by cysH (Alvin_2447)
3. sulfite + 6 reduced ferredoxin [iron-sulfur] cluster + 8 H+ => hydrogen sulfide + 6 oxidized ferredoxin [iron-sulfur] cluster + 3 H2O (EC 1.8.7.1)
   enzyme: assimilatory sulfite reductase (ferredoxin) [Arabidopsis thaliana], encoded by SIR (At5g04590)
   enzyme: octaheme sulfite reductase [Wolinella succinogenes DSM 1740], encoded by mccA (WS0379)
   enzyme: hydrogen sulfide:ferredoxin oxidoreductase, gene not recorded (protein assimilatory sulfite reductase (ferredoxin)); cofactors: a [4Fe-4S] iron-sulfur cluster, siroheme
   enzyme: dissimilatory sulfite reductase [Shewanella oneidensis], encoded by sirA (SO_0479); cofactors: heme c, Cu2+
   enzyme: octaheme sulfite reductase [Allochromatium vinosum], encoded by cysI (Q9L9V1)

Genes (19): sat, APS2, cysD, cysN, PAPSS1, APS1, PAPSS2, met3, APS3, APS4, APR2, cysH, lapr, APR1, APR3, SIR, mccA, sirA, cysI

The pathway described above is: assimilatory sulfate reduction II

Identifier: SULFMETII-PWY
Synonyms: sulfur metabolism; sulfur assimilation
Pathway class: Assimilatory Sulfate Reduction
Linked pathways: adenosine 5'-phosphosulfate -> sulfate activation for sulfonation; hydrogen sulfide -> L-cysteine biosynthesis I
Expected taxonomic range: Bacteria; Viridiplantae
Key reactions: APS reductase
